Terpenoid biosynthesis via the 2-C-methyl-l-erythritol 4-phosphate (MEP) pathway
Engineering Limonene and Bisabolene Production in Wild Type and a Glycogen-Deficient Mutant of Synechococcus sp. PCC 7002. Fiona K. Davies, et al. Front Bioeng Biotechnol. 2014;2:21. PMC4126464, F1

Terpenoid biosynthesis via the 2-C-methyl-l-erythritol 4-phosphate (MEP) pathway. The MEP terpenoid biosynthetic pathway converts pyruvate and glyceraldehyde-3-phosphate (GAP) feedstock to the C5 isomers, isopentenyl pyrophosphate (IPP), and dimethylallyl pyrophosphate (DMAPP). The stepwise addition of IPP to DMAPP generates C10 geranyl pyrophosphate (GPP) and C15 farnesyl pyrophosphate (FPP), the respective precursors to monoterpenes and sesquiterpenes. In this study, the heterologous expression of the M. spicata l-limonene synthase (MsLS) and A. grandis (E)-α-bisabolene synthase (AgBIS) in Synechococcus sp. PCC 7002 was designed to draw on GPP and FPP pools, respectively, generated by the native cyanobacterial MEP pathway for the production of the non-native terpenoids l-limonene and α-bisabolene.
